Pathway figure: Pattern-recognition receptor (PRR)-mediated activation of mitogen-activated protein kinase (MAPK) cascades
Paper: Early signalling mechanisms underlying receptor kinase-mediated immunity in plants. Zhaoyang Zhou, et al. Philos Trans R Soc Lond B Biol Sci. 2019 Mar 4;374(1767):20180310. PMC6367159, F2

Caption: Pattern-recognition receptor (PRR)-mediated activation of mitogen-activated protein kinase (MAPK) cascades. In the chitin-triggered immune pathway, the chitin co-receptor CERK1 phosphorylates RLCK VII-4 members, which then phosphorylate the MAPK kinase kinases MAPKKK3/5 and MEKK1. This phosphorylation positively regulates the activation of two MAPKs, MPK3/6 and MPK4, respectively. The activated MPK3/6 and MPK4 further phosphorylate MAPKKK5 and MEKK1, respectively, further enhancing their activity. Other PRRs such as FLS2 and EFR activate MAPK cascade likely by employing other RLCKs, whose identity remains to be defined. SERKs, SOMATIC EMBRYOGENESIS RECEPTOR KINASES; p, phosphorylation.
